SLC35A
Organism: Homo sapiens
Source: UniProt family, subfamily

Members (6):
SLC35A1, SLC35A2, SLC35A3, SLC35A4, SLC35A5, TMEM241